Pathway figure: Molecular Signature Expands the Landscape of Driver Negative Thyroid Cancers
Paper: Molecular Signature Expands the Landscape of Driver Negative Thyroid Cancers. Larissa Valdemarin Bim, et al. Cancers (Basel). 2021 Oct;13(20):5184. PMC8534197, F8
Automatic matches of the figure's words to Homo sapiens gene names (unchecked): IFNG, RELN, TNXB, FZD7, LRP6, SLC3A2, CSF2RB, IFNAR1, IFNAR2, FLT3, EGFR, ERBB2, GHR, OSMR, PTEN, GRB2, FLCN, SESN2, CASTOR2, IRS1, STAT3, STAT2, STAT4, STAT6, GSK3B, TSC2, TSC1, TBC1D7, RASSF1, CTNNB1, APC, RHEB, CASP9, MDM2, CCND1, MYC, DEPTOR, TTI1, MLST8, BIRC2, PIM1, PIM2, CBY1
Automatic matches of the figure's words to Mus musculus gene names (unchecked): Wnt11, Ifng, Tgfa, Egf, Hgf, Reln, Tnxb, Fzd7, Lrp6, Slc3a2, Csf2rb, Ifnar1, Ifnar2, Flt3, Egfr, Erbb2, Ghr, Osmr, Pten, Grb2, Flcn, Sesn2, Castor2, Irs1, Stat3, Stat2, Stat4, Stat6, ras, Gsk3b, Tsc2, Tsc1, Tbc1d7, Rassf1, Ctnnb1, Apc, Rheb, Casp9, Mdm2, Ccnd1, Myc, Fasl, Deptor, Mtor, Tti1, Mlst8, Birc2, Pim1, Pim2, Cdk4, Cby1

Caption: Signaling pathways on negative samples. Genes are marked in shades of red when up-regulated and in shades of green when down-regulated. Mutated genes are marked with a blue star. (A) Representation map of tumor-related signaling pathways differentially expressed between negative BL and negative RL samples; (B) representation map of PI3K and ERK signaling pathways evidencing DEGs between negative RL and RAS/PAX8-PPARg positive samples; (C) panel of mutated genes from PI3K, WNT, and mTOR pathways in negative samples. The pathway lines (black) mark which samples are mutated for each pathway.
